Peptidoglycan recycling in Escherichia coli O139:H28 (strain E24377A / ETEC)

Class: Cell wall biogenesis

Member: Anhydro-N-acetylmuramic acid kinase, gene anmK (EcE24377A_1850), UniProt A7ZMA2, EC 2.7.1.170
  1,6-anhydro-N-acetyl-beta-muramate + ATP + H2O = N-acetyl-D-muramate 6-phosphate + ADP + H(+) [RHEA:24952]
  Function: Catalyzes the specific phosphorylation of 1,6-anhydro-N-acetylmuramic acid (anhMurNAc) with the simultaneous cleavage of the 1,6-anhydro ring, generating MurNAc-6-P. Is required for the utilization of anhMurNAc either imported from the medium or derived from its own cell wall murein, and thus plays a role in cell wall recycling.
  Evidence for the pathway: by sequence model
Member: N-acetylmuramic acid 6-phosphate etherase, gene murQ (EcE24377A_2714), UniProt A7ZPM8, EC 4.2.1.126
  N-acetyl-D-muramate 6-phosphate + H2O = N-acetyl-D-glucosamine 6-phosphate + (R)-lactate [RHEA:26410]
  Evidence for the pathway: by sequence model
Member: N-acetyl-D-glucosamine kinase, gene nagK (EcE24377A_1241), UniProt A7ZKM3, EC 2.7.1.59
  N-acetyl-D-glucosamine + ATP = N-acetyl-D-glucosamine 6-phosphate + ADP + H(+) [RHEA:17417]
  Evidence for the pathway: by sequence model
Member: Beta-hexosaminidase, gene nagZ (EcE24377A_1229), UniProt A7ZKL1, EC 3.2.1.52
  Hydrolysis of terminal non-reducing N-acetyl-D-hexosamine residues in N-acetyl-beta-D-hexosaminides.
  Location: Cytoplasm
  Function: Plays a role in peptidoglycan recycling by cleaving the terminal beta-1,4-linked N-acetylglucosamine (GlcNAc) from peptide-linked peptidoglycan fragments, giving rise to free GlcNAc, anhydro-N-acetylmuramic acid and anhydro-N-acetylmuramic acid-linked peptides.
  Evidence for the pathway: by sequence model
